Organism: Burkholderia cepacia AMMD
Source: RegPrecise 3
Regulator type: Transcription factor
Regulation mode: repressor
Size: 3 genes in 1 operons
Method: comparative genomics reconstruction; positions are relative to the first gene's start codon

Regulated operons:
Operon Bamb_4158-Bamb_4157-Bamb_4156
  Site: CGTTGCACACGTGTGCAACG at 43 (score 7.5)
  Bamb_4158: Sugar ABC transporter, substrate-binding protein
  Bamb_4157: Sugar ABC transporter, permease protein 2
  Bamb_4156: Sugar ABC sugar transporter, inner membrane subunit

Regulon: Bamb_4155 regulon
Biological process: Sugar utilization
Regulator family: LacI
Regulator locus tag: Bamb_4155
Regulog: Bamb_4155 - Burkholderia
